Caption: Stereochemical structures of potential Glc–GA compounds and their locations in the GA biosynthetic and inactive pathways. Compounds in red are possible Glc–GAs in a known metabolic pathway. Compounds in blue are Glc–GAs in an unknown metabolic pathway. Solid lines indicate known GA metabolic pathways. Dotted lines indicate possible GA glycosylation processes. The wavy bonds represent unclear anomers. The superscript number in the compound name (Glc–GAX) is the corresponding number of possible Glucose–conjugated forms of GAX
Paper: Advancing Glucose Conjugated Gibberellins Discovery: A Structure–Oriented Screening and Identification Method for Unraveling Gibberellin Metabolites in Plants. Chen Zeng, et al. Metabolites. 2024 Feb;14(2). PMC10890662, F6
Pathway figure: Stereochemical structures of potential Glc–GA compounds and their locations in the GA biosynthetic and inactive pathways
